Relations of Homo sapiens ARL6IP1P2 in Comparative Toxicogenomics Database, through Pathway Commons

ARL6IP1P2 is affected by cadmium dichloride [PMID 26472689].